Decrease, circulating testosterone levels leads to malformed, Male reproductive tract
Key event relationship 3202, AOP-Wiki
Upstream event: Decrease, circulating testosterone levels
Downstream event: malformed, Male reproductive tract

Part of:
- HMG-CoA reductase inhibition leading to decreased fertility (AOP 124)